Pam(3)CSK(4) peptide
organism not stated, Comparative Toxicogenomics Database, MeSH C508075

Pam(3)CSK(4) peptide results in increased activity of protein:
- TLR2 (PMID 25294874)

Interactions in context:
- Pam(3)CSK(4) peptide binds to and results in increased activity of TLR1 protein (PMID 23266719)
- Acetylcysteine inhibits the reaction [iberin inhibits the reaction [Pam(3)CSK(4) peptide results in increased activity of TLR2 protein]] (PMID 25294874)
- Dithiothreitol inhibits the reaction [iberin inhibits the reaction [Pam(3)CSK(4) peptide results in increased activity of TLR2 protein]] (PMID 25294874)
- iberin inhibits the reaction [Pam(3)CSK(4) peptide results in increased activity of TLR2 protein] (PMID 25294874)
- Pam(3)CSK(4) peptide binds to and results in increased activity of TLR2 protein (PMID 23266719)
- Quercetin inhibits the reaction [Pam(3)CSK(4) peptide results in increased activity of TLR2 protein] (PMID 25294874)
- spiraeoside analog inhibits the reaction [Pam(3)CSK(4) peptide results in increased activity of TLR2 protein] (PMID 25294874)
